LUC7L3: innate immunity interactions
Curated in InnateDB. Organism: Homo sapiens.

- SUZ12 interacts with LUC7L3 (physical association). anti bait coimmunoprecipitation, epithelial cell, prostate gland, PMID 24457600; affinity chromatography technology, PMID 24457600
- TLR10 physically interacts with LUC7L3 (physical interaction). two hybrid, PMID 16482509
- ZRANB2 interacts with LUC7L3 (physical association). anti tag coimmunoprecipitation, epithelial cell, embryonic kidney cell line, PMID 26186194